Tetrahydrofolate interconversion in Prochlorococcus marinus (strain MIT 9215)

Class: One-carbon metabolism

Member: Bifunctional protein FolD, gene folD (P9215_12041), UniProt A8G5D8, EC 1.5.1.5, 3.5.4.9
  (6R)-5,10-methylene-5,6,7,8-tetrahydrofolate + NADP(+) = (6R)-5,10-methenyltetrahydrofolate + NADPH [RHEA:22812]
  (6R)-5,10-methenyltetrahydrofolate + H2O = (6R)-10-formyltetrahydrofolate + H(+) [RHEA:23700]
  Evidence for the pathway: by sequence model
Member: Serine hydroxymethyltransferase, gene glyA (P9215_02821), UniProt A8G2R8, EC 2.1.2.1
  (6R)-5,10-methylene-5,6,7,8-tetrahydrofolate + glycine + H2O = (6S)-5,6,7,8-tetrahydrofolate + L-serine [RHEA:15481]
  Cofactors: pyridoxal 5'-phosphate
  Location: Cytoplasm
  Evidence for the pathway: by sequence model
